EC 6.2.1 (BRENDA)
KEGG pathways: Aminobenzoate degradation; Benzoate degradation; Biosynthesis of secondary metabolites; Geraniol degradation; Limonene and pinene degradation; Microbial metabolism in diverse environments; Phenylpropanoid biosynthesis; Tropane, piperidine and pyridine alkaloid biosynthesis; Tyrosine metabolism; Valine, leucine and isoleucine degradation; alpha-Linolenic acid metabolism
MetaCyc pathways: (4R)-carveol and (4R)-dihydrocarveol degradation; (4S)-carveol and (4S)-dihydrocarveol degradation; 2-amino-3-hydroxycyclopent-2-enone biosynthesis; 3,3'-disulfanediyldipropannoate degradation; NiFe(CO)(CN)2 cofactor biosynthesis; acridone alkaloid biosynthesis; alazopeptin biosynthesis; androstenedione degradation II (anaerobic); antimycin biosynthesis; apratoxin A biosynthesis; candicidin biosynthesis; ceramide degradation by alpha-oxidation; chloramphenicol biosynthesis; cholesterol degradation to androstenedione III (anaerobic); cinnamoyl-CoA biosynthesis; citronellol degradation; cyclohexane-1-carboxylate degradation (anaerobic); cylindrospermopsin biosynthesis; ethylbenzene degradation (anaerobic); fatty acid beta-oxidation I (generic); fatty acid beta-oxidation II (plant peroxisome); fatty acid beta-oxidation VI (mammalian peroxisome); fatty acid beta-oxidation VII (yeast peroxisome); fatty acid biosynthesis initiation (plant mitochondria); gamma-butyrobetaine degradation III; guadinomine B biosynthesis; jasmonic acid biosynthesis; limonene degradation I (D-limonene); limonene degradation II (L-limonene); limonene degradation IV (anaerobic); lipid A modification (glycine addition, Vibrio cholerae); methyl ketone biosynthesis (engineered); mycobactin biosynthesis; mycolate biosynthesis; naphthalene degradation (anaerobic); platensimycin biosynthesis; pyrethrin I biosynthesis; saframycin A biosynthesis; sitosterol degradation to androstenedione; sulfoacetate degradation; taxol biosynthesis; tryptoquialanine biosynthesis; valinomycin biosynthesis; viridicatumtoxin biosynthesis